Pathway: fatty acid biosynthesis
Organism: Brevibacillus brevis (strain 47 / JCM 6285 / NBRC 100599)

Class: Lipid metabolism

Member: Acyl carrier protein, gene acpP (BBR47_36240), UniProt C0ZFP2
  Location: Cytoplasm
  Function: Carrier of the growing fatty acid chain in fatty acid biosynthesis.
  Evidence for the pathway: by sequence model
